# BCL-2 dimer
Organism: Mus musculus
Complex Portal accession: CPX-2017
Also called: Bcl-2:Bcl-2; Bcl2:Bcl2; Bcl2 homodimer; Bcl-2 homodimer
Assembly: Homodimer

Suppresses apoptosis in a variety of cell systems including factor-dependent lymphohematopoietic and neural cells. Regulates cell death by controlling the mitochondrial membrane permeability. Inhibits caspase activity either by preventing the release of cytochrome c from the mitochondria and/or by binding to the apoptosis-activating factor (APAF-1).

Gene Ontology: BCL-2 complex (GO:0097148); negative regulation of apoptotic process (GO:0043066)

Components:
- Bcl2 (Apoptosis regulator Bcl-2, UniProt P10417), 2 copies

Evidence: biological system reconstruction evidence based on orthology evidence used in manual assertion (ECO:0005544)
References: PMID 14634621, PMID 25618543